Cables2 (MGI:MGI:2182335)
Organism: Mus musculus
Type: Gene Ontology causal activity model

Annotated activities:
- Cables2 has no recorded biological process [no data found: GO_REF:0000015]
- Cables2 has protein binding; input Cdk5 [physical interaction: PMID 11955625]
- Cables2 has protein binding; input Abl1 [physical interaction: PMID 11955625]
Other statements:
- Cables2 has no recorded location [no data found: GO_REF:0000015]